Organism: Acinetobacter baumannii (strain AB307-0294)

Member: Glycerol-3-phosphate dehydrogenase [NAD(P)+], gene gpsA (ABBFA_001183), UniProt B7GZW3, EC 1.1.1.94
  dihydroxyacetone phosphate + NADH + H(+) => sn-glycerol 3-phosphate + NAD(+) [RHEA:11092]
  dihydroxyacetone phosphate + NADPH + H(+) => sn-glycerol 3-phosphate + NADP(+) [RHEA:11096]
  Location: Cytoplasm
  Function: Catalyzes the reduction of the glycolytic intermediate dihydroxyacetone phosphate (DHAP) to sn-glycerol 3-phosphate (G3P), the key precursor for phospholipid synthesis.
  Evidence for the pathway: by sequence model

Pathway: glycerophospholipid metabolism (membrane lipid metabolism) in Acinetobacter baumannii (strain AB307-0294).
